ytrABCDEF
Bacillus subtilis 168, DBTBS 4.1

Genes; Synonyms; Direction; Genome position; function, COG ID and conserved groups, where given
ytrA; -; 3118847..3119239; COG1725K
ytrB; -; 3117976..3118854; COG1131V
ytrC; -; 3116996..3117982
ytrD; -; 3115989..3116966
ytrE; -; 3115279..3115974; COG1136V
ytrF; -; 3113979..3115289; COG4591M
Operon evidence: Northern blotting (5.5 kb transcript)
Reference: Yoshida KI, et al. (2000), Lapidus A, et al. (1997), Genbank AF008220
Comments:
Binding factor
Regulation; Location; Absolute position; Binding seq.(cis-element); Experimental evidence
SigA; Promoter; -41:+6; 3119478..3119524; AAAGGATTGACTTTGTGAGTCAAAGTATTTATTGTATTAAGTGTACT
Yoshida KI, et al. (2000): NB PE
YtrA; Negative; ND; ND; ND
Yoshida KI, et al. (2000): RG NB PE
Terminator sequence; Absolute position; Position from stop codon; Free energy [kcal/mol]
Downstream of
AACGAGCCGGCTGAGACAGCCGGCTTTTTCTATAGCGCA >>>>>>>> <<<<<<<<
ytrF
